Relations of Homo sapiens KCNU1 in HumanCyc, through Pathway Commons
These relations were computed from reaction records, so a cited paper may support only one of the underlying steps.

KCNU1 catalyses a step that follows the step catalysed by SLC24A1.
KCNU1 catalyses a step that precedes the step catalysed by SLC24A1.
KCNU1 controls transport of the chemical potassium(1+) [PMID 9023774, 9230439, 9452476, 9831708, 10025409, 10219239 and 51 more].